Enzyme: steryl-sulfatase
EC 3.1.6.2
Class: Hydrolases > Acting on ester bonds > Sulfuric-ester hydrolases
Systematic name: steryl-sulfate sulfohydrolase
Also called: arylsulfatase; steroid sulfatase; sterol sulfatase; dehydroepiandrosterone sulfate sulfatase; arylsulfatase C; steroid 3-sulfatase; steroid sulfate sulfohydrolase; dehydroepiandrosterone sulfatase; pregnenolone sulfatase; phenolic steroid sulfatase; 3-beta-hydroxysteroid sulfate sulfatase

## Reaction
  3beta-hydroxyandrost-5-en-17-one 3-sulfate + H2O = 3beta-hydroxyandrost-5-en-17-one + sulfate

## Reactions in KEGG
  Cholesterol + Sulfate <=> Cholesterol sulfate + H2O (R08941)
  Pregnenolone + Sulfate <=> 3beta-Hydroxypregn-5-en-20-one sulfate + H2O (R08942)
  Dehydroepiandrosterone sulfate + H2O <=> Dehydroepiandrosterone + Sulfate (R03404)

## Substrates
  3beta-hydroxyandrost-5-en-17-one 3-sulfate; H2O

## Products
  3beta-hydroxyandrost-5-en-17-one; sulfate

## Pathways
  Steroid hormone biosynthesis (map00140)
  Metabolic pathways (map01100)

## Comment
  Also acts on some related steryl sulfates.

## Orthologs
  steryl-sulfatase (STS, K01131): human STS

## History
  EC 3.1.6.2 created 1961

## References
  ROY AB. The steroid sulphatase of Patella vulgata. Biochim Biophys Acta 15:300-1 (1954) PMID:13208702
  ROY AB. The synthesis and hydrolysis of sulfate esters. Adv Enzymol Relat Subj Biochem 22:205-35 (1960) PMID:13744184
  HALKERSTON ID et al. The enzymic hydrolysis of steroid conjugates.  I.  Sulphatase and beta-glucuronidase activity of molluscan extracts. Biochem J 63:705-10 (1956) PMID:13355874
